Ortholog: centrin-3
KEGG ortholog K16466
Symbol: CETN3, CDC31

Functional classification:
- KEGG Orthology (KO) > Brite Hierarchies > Protein families: genetic information processing > Messenger RNA biogenesis
- KEGG Orthology (KO) > Brite Hierarchies > Protein families: genetic information processing > Chromosome and associated proteins
- Messenger RNA biogenesis > Eukaryotic type > mRNA surveillance and transport factors > Transport factors > TREX-2 complex
- Messenger RNA biogenesis > Eukaryotic type > mRNA surveillance and transport factors > Transport factors > Nuclear pore complex
- Chromosome and associated proteins > Eukaryotic type > Centrosome formation proteins > Centriole proteins

Genes in model organisms:
- Homo sapiens (human): CETN3
- Mus musculus (house mouse): Cetn3
- Saccharomyces cerevisiae (budding yeast): CDC31
- Rattus norvegicus (rat): Cetn3
- Danio rerio (zebrafish): cetn3
- Schizosaccharomyces pombe (fission yeast): cdc31

Cross-references:
- TC: 1.I.1.1

References:
- Middendorp S et al. Identification of a new mammalian centrin gene, more closely related to Saccharomyces cerevisiae CDC31 gene. Proc Natl Acad Sci U S A 94:9141-6 (1997) PMID:9256449
- Jaspersen SL et al. Mps3p is a novel component of the yeast spindle pole body that interacts with the yeast centrin homologue Cdc31p. J Cell Biol 159:945-56 (2002) doi:10.1083/jcb.200208169
